NEGR1: pathway-derived functional interactions
Reactome functional interaction network. Organism: Homo sapiens.

- NEGR1 is acted on by [catalysis] GPLD1.